MNXR194464: reaction in the MetaNetX namespace

Reaction: UDP + an alpha-D-glucuronosyl-(1<->6)-1D-myo-inositol-1-phospho-N-[(R)-2-hydroxy-very-long-chain fatty acyl]-(R)-4-hydroxysphingoid base + H(+) = UDP-alpha-D-glucuronate + a 1D-myo-inositol-1-phospho-N-[(R)-2-hydroxy-very-long-chain fatty acyl]-(R)-4-hydroxysphingoid base
Mass and charge balanced.

The same reaction in each source database:
- Rhea 65576: a 1D-myo-inositol-1-phospho-N-[(R)-2-hydroxy-very-long-chain fatty acyl]-(R)-4-hydroxysphingoid base + UDP-alpha-D-glucuronate = an alpha-D-glucuronosyl-(1<->6)-1D-myo-inositol-1-phospho-N-[(R)-2-hydroxy-very-long-chain fatty acyl]-(R)-4-hydroxysphingoid base + UDP + H(+)
